Schematic summary of the results showing the consequences of mPGES-1 mediated PGE2synthesis for LPS-induced neuroinflammation
Anti-inflammatory Role of Microsomal Prostaglandin E Synthase-1 in a Model of Neuroinflammation. Christian Brenneis, et al. J Biol Chem. 2011 Jan 21;286(3):2331-2342. PMC3023527, F7

Schematic summary of the results showing the consequences of mPGES-1 mediated PGE2synthesis for LPS-induced neuroinflammation. A, single intrathecal LPS injection, which simulates acute neuroinflammation, activates microglial toll-like receptor-4, causing a marked increase of cytokine release (i.e. TNFα and IL-1β). Via activation of their receptors they induce in microglia, neurons, or endothelial cells an up-regulation of COX-2 and mPGES-1 resulting in a selective synthesis of PGE2. Through neuronal EP2, PGE2 induces deleterious effects including neurodegeneration, excitotoxicity, or sensitization. B, if LPS was injected sequentially (24 h and 3 h before preparation), a situation of chronic neuroinflammation is mimicked. As a consequence, EP2 and EP4 are up-regulated in microglia enabling PGE2 to act via an additional pathway in microglia with a function as anti-inflammatory negative feedback regulator. As a proximate cause of this pathway, innate immune responses including cytokine and prostanoid synthesis induced by a second LPS injection are attenuated, promoting the resolution of neuroinflammation.

Candidate Homo sapiens genes, from OCR of the figure and alias matching: IL1B, TLR4, IL16
